MNXR195297: SARS coronavirus main proteinase

Reaction: SGFRK(DNP)-NH2 + NMA-TSAVLQ = NMA-TSAVLQSGFRK(DNP)-NH2 + H2O
Not balanced or not checked.
Compounds:
- SGFRK(DNP)-NH2 (MNXM1137571; sabiorkM:32426)
- NMA-TSAVLQ (MNXM1137572; sabiorkM:32427)
- NMA-TSAVLQSGFRK(DNP)-NH2 (MNXM1137573; sabiorkM:32428)
- H2O (WATER; mnx:WATER), H2O, charge 0, SMILES [H]O[H]
EC numbers: 3.4.22.69 (SARS coronavirus main proteinase)

The same reaction in each source database:
- SABIO-RK 15937: H2O + NMA-TSAVLQSGFRK(DNP)-NH2 = SGFRK(DNP)-NH2 + NMA-TSAVLQ
